One subsystem of Curated model of A. baumannii ATCC 19606 (BioModels MODEL2406250008), a genome-scale metabolic model of Acinetobacter baumannii ATCC 19606 = CIP 70.34 = JCM 6841: 6 reactions and 24 genes.

reaction | equation | compartment | EC | gene rule | PMID
L-lysine,NADPH:oxygen oxidoreductase (6-hydroxylating) | L-Lysine + Oxygen + NADPH + H+ → N6-Hydroxy-L-lysine + NADP+ + H2O | cytoplasm | 1.14.13.59 | PROKKA_02169 or PROKKA_03032 | -
2-Oxoadipate:lipoamde 2-oxidoreductase(decarboxylating and acceptor-succinylating) | 2-Oxoadipate + Enzyme N6-(lipoyl)lysine → [Dihydrolipoyllysine-residue succinyltransferase] S-glutaryldihydrolipoyllysine + CO2 | cytoplasm | 1.2.4.2 | PROKKA_01885 | -
Glutaryl-CoA:dihydrolipoamide S-succinyltransferase | Glutaryl-CoA + Enzyme N6-(dihydrolipoyl)lysine ⇌ CoA + [Dihydrolipoyllysine-residue succinyltransferase] S-glutaryldihydrolipoyllysine | cytoplasm | 2.3.1.61 | PROKKA_01886 | -
(S)-3-Hydroxybutanoyl-CoA:NAD+ oxidoreductase | (S)-3-Hydroxybutanoyl-CoA + NAD+ ⇌ Acetoacetyl-CoA + NADH + H+ | cytoplasm | 1.1.1.35 | PROKKA_03590 or PROKKA_02492 or PROKKA_00821 | -
(S)-3-hydroxybutanoyl-CoA hydro-lyase | (S)-3-Hydroxybutanoyl-CoA ⇌ Crotonoyl-CoA + H2O | cytoplasm | 4.2.1.17 | PROKKA_00996 or PROKKA_00568 or PROKKA_03338 or PROKKA_03672 or PROKKA_03728 or PROKKA_03089 or PROKKA_01638 or PROKKA_02023 or PROKKA_03742 or PROKKA_03721 or PROKKA_03671 or PROKKA_00204 or PROKKA_00821 or PROKKA_00997 | -
4-Trimethylammoniobutanal:NAD+ 1-oxidoreductase | 4-Trimethylammoniobutanal + NAD+ + H2O ⇌ 4-Trimethylammoniobutanoate + NADH + H+ | cytoplasm | 1.2.1.3, 1.2.1.47 | PROKKA_03701 or PROKKA_02119 or PROKKA_02541 or PROKKA_00219 | -

Subsystem: Lysine degradation